Biosynthesis and Chemical Synthesis of Albomycin Nucleoside Antibiotics
Biosynthesis and Chemical Synthesis of Albomycin Nucleoside Antibiotics. Meiyan Wang, et al. Antibiotics (Basel). 2022 Apr;11(4):438. PMC9032320, F2

Pathway for the biosynthesis of albomycins. (A). Genetic organization of gene cluster for the biosynthesis of albomycins in S. griseus ATCC 700974. Genes from abmA to abmR were thought to be required for albomycin biosynthesis. (B). Proposed biosynthetic pathway of albomycins. AbmQ was highlighted to show the unusual domain organization. AbmG, a homologue of deoxycytidine kinase, was proposed to be responsible for the formation of 7. Biosynthetic process from 7 to 12 was believed to be catalyzed sequentially by AbmH, AbmD, AbmF, AbmK, and AbmJ. AbmE and AbmI were responsible for the tailoring modifications of thionucleoside moiety.
